Reaction: 2,4-dinitrophenol (MNXM34532) + EG10603-MONOMER (MNXM511675) = CPLX0-7742 (MNXM507156)
Not balanced or not checked.

The same reaction in each source database:
- ModelSEED: 2,4-Dinitrophenol + EG10603-MONOMER = CPLX0-7742

Names: RXN0-5463.c

Source identifiers: ModelSEED rxn28724
MetaNetX MNXR178465
